VSIG8 (Homo sapiens): relations recorded in Comparative Toxicogenomics Database
Pathway Commons computed the links between genes from records about chemicals. Many just mean that two genes share a chemical or a treatment in the cited papers.

VSIG8 is affected by 4,4'-sulfonyldiphenol [PMID 34979203]; Arsenic [PMID 32525701]; CGP 52608 [PMID 28238834]; benzo[a]pyrene [PMID 27901495].
VSIG8 is in a complex with RORA.